ABCB1 (ATP-binding cassette, sub-family B (MDR/TAP), member 1)
Signalling relations curated in SPIKE. Organism: Homo sapiens.

Upstream: TP53 inhibits (-) ABCB1 by transcription regulation. Zhao, R. et al. Analysis of p53-regulated gene expression patterns using oligonucleotide arrays. Genes Dev. 14, 981@?993 (2000). [Zhao 2000, PMID 10783169]
Upstream: MIR451A inhibits (-) ABCB1. Luciferase activity assay [Kovalchuk 2008, PMID 18645025]
Upstream: NF-Y activates (+) ABCB1 by transcription regulation [Jin 1998, PMID 9632821]
Upstream: FOXO3 activates (+) ABCB1 by transcription regulation [Hui 2008, PMID 18347152]
Upstream: FOXO1 activates (+) ABCB1 by transcription regulation [Han 2008, PMID 18390843]
Interacts with: CAV1 [PMID 15498565]; RNF2 (Y2H) [PMID 17145710]; PHB2 (Y2H) [PMID 17145710]